NRG1 (HGNC:7997)
Organism: Homo sapiens
Type: Gene Ontology causal activity model

Activities:
1. activity of NRG1 [PMID 8702723]
   is causally upstream of or within ERBB4-ERBB4 signaling pathway [PMID 8702723]

2. activity of NRG1 [PMID 19632177]
   is causally upstream of or within ERBB2-ERBB4 signaling pathway [PMID 19632177]

3. activity of NRG1 [PMID 28822966]
   is causally upstream of or within ERBB4 signaling pathway [PMID 28822966]

4. receptor ligand activity, enabled by NRG1 [PMID 8702723]
Other statements:
- ERBB4-ERBB4 signaling pathway
- NRG1
- NRG1 (located in extracellular region) [PMID 8702723]
- extracellular region
- molecular_function
- receptor ligand activity

Gene products: NRG1